Automatic matches of the figure's words to Homo sapiens gene names (unchecked): IL22RA1, IL22, LTBR, IL23A

Caption: LT expression by RORγt+ ILCs is necessary for IL-22 production following invasion of mucosal bacterial pathogen. LT signaling by RORγt+ ILC promotes the development of lymphoid follicles in the gut. Lymphoid follicles provide necessary microenvironment for interaction between innate RORγt+ cells and DC. Interplay between RORγt+ ILCs and DCs promotes IL-23 production by DCs that, in turn, activates IL-22 synthesis by RORγt+ cells as a positive feedback loop. IL-22 stimulates IL-22R on epithelial cells which triggers production of antimicrobial proteins RegIIIγ and RegIIIβ to eliminate mucosal bacterial pathogen.
Paper: Lymphotoxin controls the IL-22 protection pathway in gut innate lymphoid cells during mucosal pathogen challenge. Alexei V. Tumanov, et al. Cell Host Microbe. ;10(1):44-53. PMC3375029, F6
Pathway figure: Lymphotoxin controls the IL-22 protection pathway in gut innate lymphoid cells during mucosal pathogen challenge
